Organism: Shigella sonnei (strain Ss046)

Member: Chitooligosaccharide deacetylase, gene chbG (SSON_1425), UniProt Q3Z280, EC 3.5.1.105
  N,N'-diacetylchitobiose + H2O = N-acetyl-beta-D-glucosaminyl-(1->4)-D-glucosamine + acetate [RHEA:27469]
  diacetylchitobiose-6'-phosphate + H2O = N'-monoacetylchitobiose-6'-phosphate + acetate [RHEA:35083]
  Cofactors: Mg(2+)
  Location: Cytoplasm
  Function: Involved in the degradation of chitin. ChbG is essential for growth on the acetylated chitooligosaccharides chitobiose and chitotriose but is dispensable for growth on cellobiose and chitosan dimer, the deacetylated form of chitobiose. Deacetylation of chitobiose-6-P and chitotriose-6-P is necessary for both the activation of the chb promoter by the regulatory protein ChbR and the hydrolysis of phosphorylated beta-glucosides by the phospho-beta-glucosidase ChbF. Catalyzes the removal of only one acetyl group from chitobiose-6-P to yield monoacetylchitobiose-6-P, the inducer of ChbR and the substrate of ChbF.
  Evidence for the pathway: by sequence model

Pathway: chitin degradation (glycan degradation) in Shigella sonnei (strain Ss046).
